Curated chemical-gene interactions, Comparative Toxicogenomics Database
Organism: Coturnix coturnix

Interactions in context:
- the compound inhibits the reaction [Triiodothyronine binds to TTR protein] (PMID 12649043)

Compound: Water Pollutants, Chemical (MeSH D014874)
